tauABCD
Escherichia coli K-12 MG1655, RegulonDB 14.5

Location: 385232-388646, forward strand
Promoter sequences: the transcription start is the capital letter

Genes in order:
1. tauA (b0365): taurine ABC transporter periplasmic binding protein
2. tauB (b0366): taurine ABC transporter ATP binding subunit
3. tauC (b0367): taurine ABC transporter membrane subunit
4. tauD (b0368): taurine dioxygenase

Transcription units:
- tauA, tauB, tauC; repressed by [2Fe-2S] cluster. Weak evidence, PMID 37026477.
- tauA, tauB, tauC, tauD, from promoter tauAp, start -27 from tauA, sequence tcatctgtgcgataacgactaattcttttaatgaatgtttttattcctgaatactgctccCataacaagacaggggagcag; activated by Cbl, CysB-O-acetyl-L-serine. Strong evidence, PMID 15902464, 8808933, 31540875, 32571968.
